Reaction: alpha-maltohexaose + phosphate = alpha-maltopentaose + D-glucopyranose 1-phosphate
Mass and charge balanced.

The same reaction in each source database:
- BiGG: D-Glucose 1-phosphate + Maltopentaose = Maltohexaose + Phosphate
- VMH: hydrogenphosphate + Maltohexaose => D-Glucose 1-phosphate + maltopentaose

Names: Maltodextrin phosphorylase (maltohexaose); glycogen phosphorylase
EC numbers: 2.4.1.1 (glycogen phosphorylase)
Source identifiers: BiGG MLTP2, VMH MLTP2
MetaNetX MNXR145636
